Complex: PDE2A homodimer
Species: Homo sapiens
Database: CORUM
Description: The two GAF domains in phosphodiesterase 2A have distinct roles in dimerization and in cGMP binding. The GAF A domain functions as a dimerization locus. The GAF B domain shows a cGMP-binding motif and is a physiological cGMP receptor with bound cGMP (PMID: 19828435).
Functions: 3',5'-cyclic-nucleotide phosphodiesterase activity; cGMP binding; protein homodimerization activity
Drugs: Dipyridamole, an antiplatelet drug, has been shown to synergize with statins to induce cancer cell-specific apoptosis (PMID: 32749766). Dipyridamole inhibited human PDE2A experimentally in a nonselective way with lower potency, but PDP was found to be the most potent PDE2A inhibitor (PMID: 19049345).
Cell line: in vitro
Purification: x-ray crystallography
Reference: PMID 19828435

Subunits (1):
- PDE2A (phosphodiesterase 2A): cGMP-dependent 3',5'-cyclic phosphodiesterase; 2 copies
